MNXR199451: reaction in the MetaNetX namespace

Reaction: H2 + [NiFe]-hydrogenase Ni-SIa state = [NiFe]-hydrogenase Ni-R state + H(+)
Mass and charge balanced.
Compounds:
- H2 (MNXM1108018; chebi:18276), H2, charge 0, SMILES [H][H]
- [NiFe]-hydrogenase Ni-SIa state (MNXM1563025; metacycM:Ni-SIa), C3H7FeN2NiOS4*4, charge 5, SMILES [*]S~[Ni+2]1(~S[*])~S([*])~[Fe+2](~C#N)(~C#N)(~C#[O+])~S~1[*]
- [NiFe]-hydrogenase Ni-R state (MNXM1563024; metacycM:Ni-R), C3H8FeN2NiOS4*4, charge 4, SMILES [*]S~[Ni+2]12(~S[*])~[H-]~[Fe+2](~C#N)(~C#N)(~C#[O+])(~S~1[*])~S~2[*]
- H(+) (MNXM1; mnx:PROTON), H, charge 1, SMILES [H+]

The same reaction in each source database:
- MetaCyc RXN-22653: [NiFe]-hydrogenase Ni-SIa state + H2 <=> [NiFe]-hydrogenase Ni-R state + H+
